Pathway: L-proline biosynthesis
Organism: Streptococcus thermophilus (strain ATCC BAA-491 / LMD-9)

Class: Amino-acid biosynthesis

Sub-pathway: L-glutamate 5-semialdehyde from L-glutamate
Step 1 of 2: Glutamate 5-kinase, gene proB (STER_1676), UniProt Q03J02, EC 2.7.2.11
  L-glutamate + ATP = L-glutamyl 5-phosphate + ADP [RHEA:14877]
  Location: Cytoplasm
  Function: Catalyzes the transfer of a phosphate group to glutamate to form L-glutamate 5-phosphate.
  Evidence for the pathway: by sequence model
Step 2 of 2: Gamma-glutamyl phosphate reductase, gene proA (STER_1675), UniProt Q03J03, EC 1.2.1.41
  L-glutamate 5-semialdehyde + phosphate + NADP(+) = L-glutamyl 5-phosphate + NADPH + H(+) [RHEA:19541]
  Location: Cytoplasm
  Function: Catalyzes the NADPH-dependent reduction of L-glutamate 5-phosphate into L-glutamate 5-semialdehyde and phosphate. The product spontaneously undergoes cyclization to form 1-pyrroline-5-carboxylate.
  Evidence for the pathway: by sequence model
